Organism: Bos taurus
Type: enzyme
General function: Carbohydrate transport and metabolism
Specific function: Mediates the uptake of glutamate into synaptic vesicles at presynaptic nerve terminals of excitatory neural cells. May also mediate the transport of inorganic phosphate (By similarity).

Associated metabolites
Sodium

Protein: Vesicular glutamate transporter 1 (gene SLC17A7, UniProt A4FV52, BMDBP02267)